Methylthiopropanoate Degradation (MetaCyc pathway class)

ModelSEED biochemistry holds 6 reactions in this class.

Broader classes: Sulfur Compound Metabolism; Inorganic Nutrient Metabolism; Degradation/Utilization/Assimilation

Pathways whose reactions all fall in this class (2):
- methylthiopropanoate degradation I (cleavage) (4 reactions)
- methylthiopropanonate degradation II (demethylation) (2 reactions)